mannose-(inositol-P)2-ceramide, ceramide-1 (26C), yeast-specific (cpd15254) in ModelSEED biochemistry

formula C62H119NO24P2, charge -2, mass 1323.0

BiGG mip2c126_SC

Formed in:
- 0.01 1-Phosphatidyl-myo-inositol + 0.01 mannose-inositol phosphorylceramide, ceramide-1 (26C), yeast-specific <=> 0.01 1,2-Diacylglycerol, yeast-specific + 0.01 mannose-(inositol-P)2-ceramide, ceramide-1 (26C), yeast-specific (rxn09592)
Consumed in:
- H2O + 0.01 mannose-(inositol-P)2-ceramide, ceramide-1 (26C), yeast-specific <=> H+ + Ceramide-1 Sphinganine:n-C26:0) + Mannose-(inositol-P)2 (rxn13348)